Pathway figure: Hypoxia signaling pathway involves EGLN1-mediated hydroxylation and VHL-dependent ubiquitination of HIF-1A/2A subunits leading to its proteosomal degrardation under normoxic conditions
Paper: Vascular homeostasis at high-altitude: role of genetic variants and transcription factors. Neha Chanana, et al. Pulm Circ. 2020 Oct-Dec;10(4):2045894020913475. PMC7682230, F3
Automatic matches of the figure's words to Homo sapiens gene names (unchecked): EGLN1, HIF1A, IKZF1, VHL, SP1

Caption: The hypoxia signaling pathway involves EGLN1-mediated hydroxylation and VHL-dependent ubiquitination of HIF-1α/2α subunits leading to its proteosomal degrardation under normoxic conditions. However, under hypobaric hypoxic conditions, HIF-1α/2α subunits are stabilized, which complexes with HIF-β subunit and drives transcriptional regulation of numerous genes involved in vascular homeostasis.HIF: hypoxia-inducible factor; HRE: hypoxia response element; VHL: Von Hippel-Lindau; Ub: ubiquitin; indel: insertion–deletion; 3.4kb TED: Tibetan-enriched 3.4kb deletion; D4E: aspartate4glutamate; C127S: cysteine127serine; IKZF1: IKAROS family zinc finger 1; SP1: specificity protein 1; AP1: activator protein 1; EGLN1: Egl nine homolog 1; HAPE: high-altitude pulmonary edema; TF: transcription factor.Note: Hash (#) represents high-altitude adaptation/maladaptation associated genetic variants.
